Pathway figure: Fatty Acid Oxidation‐Glycolysis Metabolic Transition Affects ECM Homeostasis in Silica‐Induced Pulmonary Fibrosis
Paper: Fatty Acid Oxidation‐Glycolysis Metabolic Transition Affects ECM Homeostasis in Silica‐Induced Pulmonary Fibrosis. Wenqing Sun, et al. Adv Sci (Weinh). 2025 Feb;12(7). PMC11831484, F10
Automatic matches of the figure's words to Homo sapiens gene names (unchecked): ACOX1, CPT1A, HK2, PFKM

Caption: Schematic diagram of the mechanism of HIF‐1α regulating ECM deposition by regulating the glycolytic‐FAO metabolic pathway in silica‐induced pulmonary fibrosis
